Drug: Gemigliptin (INN)
KEGG drug D10502

Properties:
- Formula: C18H19F8N5O2
- Exact mass: 489.1411
- Mol weight: 489.36

Efficacy:
- Antidiabetic, Dipeptidyl peptidase-4 (DPP-4) inhibitor

Targets:
- DPP4 (CD26)

Pathways of the targets:
- Protein digestion and absorption (hsa04974)

Class:
- Antidiabetic agent
- DG02044  Hypoglycemic agent
- DG01601  DPP-4 inhibitor

Classification:
- Anatomical Therapeutic Chemical (ATC) classification > A ALIMENTARY TRACT AND METABOLISM > A10 DRUGS USED IN DIABETES > A10B BLOOD GLUCOSE LOWERING DRUGS, EXCL. INSULINS > A10BH Dipeptidyl peptidase 4 (DPP-4) inhibitors > A10BH06 Gemigliptin
- Drug groups > Antidiabetic agent > DG02044  Hypoglycemic agent > DG01601  DPP-4 inhibitor
- Target-based classification of drugs > Peptidases and inhibitors > Serine peptidases > Prolyl oligopeptidase family > DPP4 (CD26)

Comment:
- ATC code: A10BH06

Cross-references:
- CAS: 911637-19-9
- PubChem: 172232595
